Hydrogenobyrinate (cpd03832) in ModelSEED biochemistry

formula C45H55N4O14, charge -5, mass 874.0; SMILES C/C1=C2/N[C@H]([C@H](CC(=O)[O-])[C@@]2(C)CCC(=O)[O-])[C@]2(C)N=C(/C(C)=C3\[NH+]=C(/C=C4\[NH+]=C1[C@@H](CCC(=O)[O-])C4(C)C)[C@@H](CCC(=O)[O-])[C@]3(C)CC(=O)[O-])[C@@H](CCC(=O)[O-])[C@]2(C)CC(=O)[O-]; InChIKey ALLJLLMNGBKZLT-BRPYDKQXSA-I

Synonyms: Hydrogenobyrinic acid; hydrogenobyrinic acid

KEGG C06399; MetaCyc CPD-687; BiGG hgbyr

Formed in:
- 2 H+ + Precorrin 8 <=> Hydrogenobyrinate (rxn03512, EC 5.4.1.2, 5.4.99.61)
- 2 Phosphate + Hydrogenobyrinate diamide => 2 H2O + 2 ATP + 2 L-Glutamine + Hydrogenobyrinate (rxn03539, EC 6.3.5.9)
Consumed in:
- 2 H2O + 2 ATP + 2 L-Glutamine + Hydrogenobyrinate <=> 2 ADP + 2 Phosphate + 2 L-Glutamate + 2 H+ + Hydrogenobyrinate diamide (rxn06887, EC 6.3.5.9)
- H2O + 2 ATP + 2 L-Glutamine + Hydrogenobyrinate <=> 2 ADP + PPi + 2 L-Glutamate + H+ + Hydrogenobyrinate diamide (rxn11544)